Relations of Homo sapiens G6PC3 in Comparative Toxicogenomics Database, through Pathway Commons
Pathway Commons computed the links between genes from records about chemicals. Many just mean that two genes share a chemical or a treatment in the cited papers.

G6PC3 has its state changed by AQP7 [PMID 11972053, 32406909]; AQP9 [PMID 11972053, 19341753, 32406909]; AS3MT [PMID 28537708, 32406909]; CTSL [PMID 23968587, 32406909]; GSTO1 [PMID 16930657, 32406909]; PNP [PMID 12928150, 19248796, 32406909]; SLCO1B1 [PMID 16479312, 32406909].
G6PC3 is affected by Arsenic Trioxide [PMID 25258189]; Copper [PMID 30911355]; Delta(9)-tetrahydrocannabinol [PMID 29691375]; Glyphosate [PMID 31295307]; acetylsalicylic acid [PMID 11906190]; acrylamide [PMID 32763439]; aristolochic acid A [PMID 33212167]; arsenite(3-) [PMID 32406909]; benzo[a]pyrene [PMID 27901495]; bisphenol A [PMID 20678512, 29275510]; cadmium atom [PMID 35301059]; chelator [PMID 30911355]; cisplatin [PMID 27392435, 27594783]; cobalt dichloride [PMID 19376846]; cyclosporin A [PMID 25562108]; dorsomorphin [PMID 22062806]; ethanol [PMID 29432896]; ginsenoside Rg2 [PMID 22062806]; gold molecular entity [PMID 34973136]; valproic acid [PMID 29154799].
G6PC3 is in a complex with G3BP1.